iSFxv_1172: Murein Recycling
Organism: Shigella flexneri 2002017
38 reactions and 29 genes.

- D-Alanyl-D-alanine + H2O → 2 D-Alanine in the cytosol. D-alanine-D-alanine dipeptidase (EC 3.4.13.22), encoded by SFxv_1947.
- H2O + Two disacharide linked murein units, tripeptide crosslinked tetrapeptide (A2pm->D-ala) (middle of chain) → Two linked disacharide tetrapeptide and tripeptide murein units (uncrosslinked, middle of chain) in the periplasm. Murein D,D-endopeptidase (murein3px4p) (periplasm), encoded by dacB or mepA or pbpG.
- Two linked disacharide tetrapeptide and tripeptide murein units (uncrosslinked, middle of chain) → N-Acetyl-D-glucosamine(anhydrous)N-Acetylmuramyl-tripeptide + N-Acetyl-D-glucosamine(anhydrous)N-Acetylmuramyl-tetrapeptide in the periplasm. Murein lytic transglycosylase (murein4p3p) (periplasm), encoded by emtA or yfhD or mltC or slt or mltA or mltB.
- N-Acetyl-D-glucosamine(anhydrous)N-Acetylmuramyl-tripeptide + H2O → L-alanine-D-glutamate-meso-2,6-diaminoheptanedioate + N-Acetyl-D-glucosamine(anhydrous)N-Acetylmuramic acid in the periplasm. N-Acetyl-D-glucosamine(anhydrous)N-Acetylmuramyl-tripeptide amidase (periplasm), encoded by amiA or amiC or amiB.
- L-alanine-D-glutamate-meso-2,6-diaminoheptanedioate [periplasm] + ATP [cytosol] + H2O [cytosol] → L-alanine-D-glutamate-meso-2,6-diaminoheptanedioate [cytosol] + ADP [cytosol] + H+ [cytosol] + Phosphate [cytosol]. Tripeptide (LalaDgluMdap) transport via ABC system (periplasm), encoded by mppA and oppB and oppC and oppD and oppF.
- L-alanine-D-glutamate-meso-2,6-diaminoheptanedioate + H2O → Meso-2,6-Diaminoheptanedioate + L-alanine-D-glutamate in the cytosol. L-alanyl-gamma-D-glutamyl-meso-diaminopimelate hydrolase, encoded by mpaA.
- L-alanine-D-glutamate ⇌ L-alanine-L-glutamate in the cytosol. L-alanyl-gamma-glutamate epimerase (EC 5.1.1.20), encoded by ycjG.
- L-alanine-L-glutamate + H2O → L-Alanine + L-Glutamate in the cytosol. L-alanyl-gamma-L-glutamate peptidase (EC 3.4.13.18), encoded by pepD.
- L-alanine-D-glutamate-meso-2,6-diaminoheptanedioate + ATP + UDP-N-acetylmuramate → ADP + H+ + Phosphate + UDP-N-acetylmuramoyl-L-alanyl-D-gamma-glutamyl-meso-2,6-diaminopimelate in the cytosol. UDP-N-acetylmuramate:L-alanyl-gamma-D-glutamyl-meso-diaminopimelate ligase, encoded by mpl.
- N-Acetyl-D-glucosamine(anhydrous)N-Acetylmuramic acid [periplasm] + H+ [periplasm] → N-Acetyl-D-glucosamine(anhydrous)N-Acetylmuramic acid [cytosol] + H+ [cytosol]. GlcNAc-anhMurNAc transport in via proton symport (periplasm), encoded by ampG.
- N-Acetyl-D-glucosamine(anhydrous)N-Acetylmuramic acid + H2O → N-Acetyl-D-glucosamine + 1,6-anhydrous-N-Acetylmuramate in the cytosol. N-Acetyl-D-glucosamine(anhydrous)N-Acetylmuramyl beta -1,4-N-acetylglucosaminidase, encoded by nagZ.
- N-Acetyl-D-glucosamine + ATP → N-Acetyl-D-glucosamine 6-phosphate + ADP + H+ in the cytosol. N-acetylglucosamine kinase (EC 2.7.1.59), encoded by nagK.
- 1,6-anhydrous-N-Acetylmuramate + ATP + H2O → N-acetylmuramate 6-phosphate + ADP + H+ in the cytosol. 1,6-anhydrous-N-Acetylmuramate kinase, encoded by anmK.
- N-Acetyl-D-glucosamine(anhydrous)N-Acetylmuramyl-tripeptide [periplasm] + H+ [periplasm] → N-Acetyl-D-glucosamine(anhydrous)N-Acetylmuramyl-tripeptide [cytosol] + H+ [cytosol]. GlcNAc-anhMurNAc tripeptide transport in via proton symport (periplasm), encoded by ampG.
- N-Acetyl-D-glucosamine(anhydrous)N-Acetylmuramyl-tripeptide + H2O → L-alanine-D-glutamate-meso-2,6-diaminoheptanedioate + N-Acetyl-D-glucosamine(anhydrous)N-Acetylmuramic acid in the cytosol. N-Acetyl-D-glucosamine(anhydrous)N-Acetylmuramyl-tripeptide amidase, encoded by ampD.
- N-Acetyl-D-glucosamine(anhydrous)N-Acetylmuramyl-tripeptide + H2O → N-Acetyl-D-glucosamine + 1,6-anhydrous-N-Acetylmuramyl-tripeptide in the cytosol. N-Acetyl-D-glucosamine(anhydrous)N-Acetylmuramyl-tripeptide beta -1,4-N-acetylglucosaminidase, encoded by nagZ.
- 1,6-anhydrous-N-Acetylmuramyl-tripeptide + H2O → L-alanine-D-glutamate-meso-2,6-diaminoheptanedioate + 1,6-anhydrous-N-Acetylmuramate in the cytosol. Anhydrous-N-Acetylmuramyl-tripeptide amidase, encoded by ampD.
- N-Acetyl-D-glucosamine(anhydrous)N-Acetylmuramyl-tetrapeptide + H2O → L-alanine-D-glutamate-meso-2,6-diaminoheptanedioate-D-alanine + N-Acetyl-D-glucosamine(anhydrous)N-Acetylmuramic acid in the periplasm. N-Acetyl-D-glucosamine(anhydrous)N-Acetylmuramyl-tetrapeptide amidase (periplasm), encoded by amiA or amiC or amiB.
- L-alanine-D-glutamate-meso-2,6-diaminoheptanedioate-D-alanine + H2O → L-alanine-D-glutamate-meso-2,6-diaminoheptanedioate + D-Alanine in the periplasm. Tetrapeptide L,D-carboxypeptidase (periplasm), no gene assigned.
- L-alanine-D-glutamate-meso-2,6-diaminoheptanedioate-D-alanine [periplasm] + ATP [cytosol] + H2O [cytosol] → L-alanine-D-glutamate-meso-2,6-diaminoheptanedioate-D-alanine [cytosol] + ADP [cytosol] + H+ [cytosol] + Phosphate [cytosol]. Tetrapeptide (LalaDgluMdapDala) transport via ABC system (periplasm), encoded by oppA and oppB and oppC and oppD and oppF.
- L-alanine-D-glutamate-meso-2,6-diaminoheptanedioate-D-alanine + H2O → L-alanine-D-glutamate-meso-2,6-diaminoheptanedioate + D-Alanine in the cytosol. Tetrapeptide L,D-carboxypeptidase, encoded by ldcA.
- L-alanine-D-glutamate-meso-2,6-diaminoheptanedioate-D-alanine + ATP + UDP-N-acetylmuramate → ADP + H+ + Phosphate + UDP-N-acetylmuramoyl-L-alanyl-D-gamma-glutamyl-meso-2,6-diaminopimelate-D-alanine in the cytosol. UDP-N-acetylmuramate:L-alanyl-gamma-D-glutamyl-meso-diaminopimelate-D-alanine ligase, encoded by mpl.
- H2O + UDP-N-acetylmuramoyl-L-alanyl-D-gamma-glutamyl-meso-2,6-diaminopimelate-D-alanine → D-Alanine + UDP-N-acetylmuramoyl-L-alanyl-D-gamma-glutamyl-meso-2,6-diaminopimelate in the cytosol. UDP-N-acetylmuramoyl-L-alanyl-D-gamma-glutamyl-meso-2,6-diaminopimelate-D-alanine L,D-carboxypeptidase, encoded by ldcA.
- N-Acetyl-D-glucosamine(anhydrous)N-Acetylmuramyl-tetrapeptide + H2O → D-Alanine + N-Acetyl-D-glucosamine(anhydrous)N-Acetylmuramyl-tripeptide in the periplasm. N-Acetyl-D-glucosamine(anhydrous)N-Acetylmuramyl-tetrapeptide L,D-carboxypeptidase (periplasmic), no gene assigned.
- N-Acetyl-D-glucosamine(anhydrous)N-Acetylmuramyl-tetrapeptide [periplasm] + H+ [periplasm] → N-Acetyl-D-glucosamine(anhydrous)N-Acetylmuramyl-tetrapeptide [cytosol] + H+ [cytosol]. GlcNAc-anhMurNAc tetrapeptide transport in via proton symport (periplasm), encoded by ampG.
- N-Acetyl-D-glucosamine(anhydrous)N-Acetylmuramyl-tetrapeptide + H2O → L-alanine-D-glutamate-meso-2,6-diaminoheptanedioate-D-alanine + N-Acetyl-D-glucosamine(anhydrous)N-Acetylmuramic acid in the cytosol. N-Acetyl-D-glucosamine(anhydrous)N-Acetylmuramyl-tetrapeptide amidase, encoded by ampD.
- N-Acetyl-D-glucosamine(anhydrous)N-Acetylmuramyl-tetrapeptide + H2O → D-Alanine + N-Acetyl-D-glucosamine(anhydrous)N-Acetylmuramyl-tripeptide in the cytosol. N-Acetyl-D-glucosamine(anhydrous)N-Acetylmuramyl-tetrapeptide L,D-carboxypeptidase, encoded by ldcA.
- N-Acetyl-D-glucosamine(anhydrous)N-Acetylmuramyl-tetrapeptide + H2O → N-Acetyl-D-glucosamine + 1,6-anhydrous-N-Acetylmuramyl-tetrapeptide in the cytosol. N-Acetyl-D-glucosamine(anhydrous)N-Acetylmuramyl-tetrapeptide beta -1,4-N-acetylglucosaminidase, encoded by nagZ.
- 1,6-anhydrous-N-Acetylmuramyl-tetrapeptide + H2O → L-alanine-D-glutamate-meso-2,6-diaminoheptanedioate-D-alanine + 1,6-anhydrous-N-Acetylmuramate in the cytosol. Anhydrous-N-Acetylmuramyl-tetrapeptide amidase, encoded by ampD.
- 1,6-anhydrous-N-Acetylmuramyl-tetrapeptide + H2O → D-Alanine + 1,6-anhydrous-N-Acetylmuramyl-tripeptide in the cytosol. Anhydrous-N-Acetylmuramyl-tetrapeptide L,D-carboxypeptidase, encoded by ldcA.
- H2O + Two disacharide linked murein units, pentapeptide crosslinked tetrapeptide (A2pm->D-ala) (middle of chain) → Two linked disacharide pentapeptide and tetrapeptide murein units (uncrosslinked, middle of chain) in the periplasm. Murein D,D-endopeptidase (murein5px4p) (periplasm), encoded by dacB or mepA or pbpG.
- H2O + Three disacharide linked murein units (tetrapeptide crosslinked tetrapeptide (A2pm->D-ala) & tetrapeptide corsslinked tetrapeptide (A2pm->D-ala)) (middle of chain) → Three disacharide linked murein units (tetrapeptide crosslinked tetrapeptide (A2pm->D-ala), one uncrosslinked tetrapaptide) (middle of chain) in the periplasm. Murein D,D-endopeptidase (murein4px4px4p) (periplasm), encoded by dacB or mepA or pbpG.
- Three disacharide linked murein units (tetrapeptide crosslinked tetrapeptide (A2pm->D-ala), one uncrosslinked tetrapaptide) (middle of chain) → N-Acetyl-D-glucosamine(anhydrous)N-Acetylmuramyl-tetrapeptide + Two disacharide linked murein units, tetrapeptide corsslinked tetrapeptide (A2pm->D-ala) (middle of chain) in the periplasm. Murein lytic transglycosylase (murein4px4p4p) (periplasm), encoded by mltB or emtA or mltC or yfhD or slt or mltA.
- H2O + Two disacharide linked murein units, tetrapeptide corsslinked tetrapeptide (A2pm->D-ala) (middle of chain) → Two linked disacharide tetrapeptide murein units (uncrosslinked, middle of chain) in the periplasm. Murein D,D-endopeptidase (murein4px4p) (periplasm), encoded by dacB or mepA or pbpG.
- Two linked disacharide tetrapeptide murein units (uncrosslinked, middle of chain) → 2 N-Acetyl-D-glucosamine(anhydrous)N-Acetylmuramyl-tetrapeptide in the periplasm. Murein lytic transglycosylase (murein4p4p) (periplasm), encoded by yfhD or mltC or slt or mltA or mltB or emtA.
- H2O + Two disacharide linked murein units, tripeptide crosslinked tripeptide (A2pm->A2pm) (middle of chain) → Two linked disacharide tripeptide murein units (uncrosslinked, middle of chain) in the periplasm. Murein L,D-endopeptidase (murein3px3p) (periplasm), no gene assigned.
- Two linked disacharide tripeptide murein units (uncrosslinked, middle of chain) → 2 N-Acetyl-D-glucosamine(anhydrous)N-Acetylmuramyl-tripeptide in the periplasm. Murein lytic transglycosylase (murein3p3p) (periplasm), encoded by emtA or mltC or yfhD or slt or mltA or mltB.
- H2O + Two disacharide linked murein units, pentapeptide corsslinked tripeptide (A2pm->A2pm) (middle of chain) → Two linked disacharide pentapeptide and tripeptide murein units (uncrosslinked, middle of chain) in the periplasm. Murein L,D-endopeptidase (murein5px3p) (periplasm), no gene assigned.